alliin
Rattus norvegicus, Comparative Toxicogenomics Database, MeSH C006453

Interactions in context:
- alliin affects the reaction [Isoproterenol affects the activity of CTSD protein] (PMID 17623887)
- alliin inhibits the reaction [Isoproterenol results in increased activity of HMGCR protein] (PMID 16640830)
- alliin inhibits the reaction [Isoproterenol results in decreased activity of LCAT protein] (PMID 16640830)
